Pathway figure: Evolution from unimolecular to colloidal-quantum-dot-like character in chlorine or zinc incorporated InP magic size clusters
Paper: Evolution from unimolecular to colloidal-quantum-dot-like character in chlorine or zinc incorporated InP magic size clusters. Yongju Kwon, et al. Nat Commun. 2020;11:3127. PMC7305325, F1

Caption: Direct or conversion synthesis pathway for a Cl-incorporated InP MSCs and b Zn-incorporated InP MSCs.
